A KEGG ortholog group

[Reactions catalysed]
* Ethanol + NAD+ <=> Acetaldehyde + NADH + H+ (R00754)

[Pathways]
* Glycolysis / Gluconeogenesis (map00010)
* Pyruvate metabolism (map00620)
* Metabolic pathways (map01100)
* Biosynthesis of secondary metabolites (map01110)
* Microbial metabolism in diverse environments (map01120)

This ortholog is alcohol dehydrogenase.
KEGG ortholog K04022
Symbol: eutG

[Genes in model organisms]
* Escherichia coli K-12 MG1655: eutG

[Cross-references]
* COG: COG1454

[References]
* Brinsmade SR et al. Minimal functions and physiological conditions required for growth of salmonella enterica on ethanolamine in the absence of the metabolosome. J Bacteriol 187:8039-46 (2005) doi:10.1128/JB.187.23.8039-8046.2005
